MNXR184942: reaction in the MetaNetX namespace

Reaction: CO2 (MNXM13) + H2O (WATER) = formate (MNXM39) + Ribonucleoside-Triphosphates (MNXM729020)
Not balanced or not checked.
Compounds:
- CO2 (MNXM13; chebi:16526), CO2, charge 0, SMILES O=C=O
- H2O (WATER; mnx:WATER), H2O, charge 0, SMILES [H]O[H]
- formate (MNXM39; chebi:15740), CHO2, charge -1, SMILES [H]C(=O)[O-]
- Ribonucleoside-Triphosphates (MNXM729020; seedM:cpd28109), C5H9O13P3*, charge -3, SMILES [*][C@@H]1O[C@H](COP(=O)([O-])OP(=O)([O-])OP(=O)([O-])O)[C@@H](O)[C@H]1O

The same reaction in each source database:
- ModelSEED rxn43064: Formate + H+ + Ribonucleoside-Triphosphates = H2O + CO2
